# GntR regulon

Organism: Vibrio angustum S14
Source: RegPrecise 3
Regulator type: Transcription factor
Regulation mode: repressor
Size: 3 genes in 2 operons
Method: comparative genomics reconstruction; positions are relative to the first gene's start codon

Regulated operons:
Operon gntU
  Sites: CCATGTTACGGGTAACATGT at -107 (score 6.3); ACATGTTACCCGTAACATTG at -93 (score 6.2)
  gntU (VAS14_06893): Low-affinity gluconate transporter
Operon gntK-edd
  Sites: CAATGTTACGGGTAACATGT at -89 (score 6.2); ACATGTTACCCGTAACATGG at -75 (score 6.3)
  gntK (VAS14_06898): Thermoresistant gluconokinase (EC 2.7.1.12)
  edd (VAS14_06903): 6-phosphogluconate dehydratase (EC 4.2.1.12)

Biological process: Gluconate utilization
Effector: Gluconate
Regulator family: LacI
Regulator locus tag: VAS14_06913
Regulog: GntR - Vibrionales
